NAD+ + 2-Hydroxy-butanoic acid = NADH + 2-Oxo-butanoic acid ( Propanoate metabolism )

Organism: Homo sapiens
Source: INOH (Pathway Commons 12) MI0030616

Steps:

Reaction 1: Oxidation/reduction
Equation: 2-Hydroxy-butanoic acid + NAD+ <=> 2-Oxo-butanoic acid + NADH
Compartment: cell
Enzyme or catalyst: LDHA | LDHC | LDHB | LDHAL6B

Participating genes (4): LDHA, LDHAL6B, LDHB, LDHC